Sevoflurane
Organism: Homo sapiens

Receptors in cell-cell communication lists:
1. GABRA1 (Gamma-aminobutyric acid receptor subunit alpha-1): listed by MetaLinksDB; metabolite activation; score 800
2. GLRA1 (Glycine receptor subunit alpha-1): listed by MetaLinksDB; metabolite activation; score 800
3. GRIA1 (Glutamate receptor 1): listed by MetaLinksDB; metabolite inhibition; score 818
4. KCNA1 (Potassium voltage-gated channel subfamily A member 1): listed by MetaLinksDB; metabolite activation; score 800